# HDAC1 (histone deacetylase 1)

Organism: Homo sapiens
Source: TRRUST v2
Content: regulatory links found by sentence-based text mining and checked by hand

Activated targets (8):
- COL1A2 (collagen type I alpha 2 chain): PMID 16464847, 24058639
- BIRC3 (baculoviral IAP repeat containing 3): PMID 17000776
- IGFBP3 (insulin like growth factor binding protein 3): PMID 12200149
- PTGS2 (prostaglandin-endoperoxide synthase 2): PMID 17395887
- CLDN7 (claudin 7): PMID 19277896
- BCL2A1 (BCL2 related protein A1): PMID 17000776
- ICAM1 (intercellular adhesion molecule 1): PMID 12490396
- GRIN2B (glutamate ionotropic receptor NMDA type subunit 2B): PMID 19081374

Repressed targets (35):
- ABCB1 (ATP binding cassette subfamily B member 1): PMID 19435809, 20037778
- BAMBI (BMP and activin membrane bound inhibitor): PMID 24448807
- BRCA2 (BRCA2 DNA repair associated): PMID 18765668
- CCND2 (cyclin D2): PMID 11511535
- CD1D (CD1d molecule): PMID 22419072
- CD44 (CD44 molecule (IN blood group)): PMID 18372343
- CD82 (CD82 molecule): PMID 19182791
- CDH1 (cadherin 1): PMID 18794357, 19182791, 20580679, 21184735, 21685935, 24424621
- CDKN1A (cyclin dependent kinase inhibitor 1A): PMID 12665570, 15130752, 18210215, 19182791, 16287849, 17172847
- E2F1 (E2F transcription factor 1): PMID 9724731
- EGFR (epidermal growth factor receptor): PMID 22025675
- EGR1 (early growth response 1): PMID 21983014
- EIF2AK1 (eukaryotic translation initiation factor 2 alpha kinase 1): PMID 19133234
- ESR1 (estrogen receptor 1): PMID 18316616, 20101232, 23242655, 21655924
- FOS (Fos proto-oncogene, AP-1 transcription factor subunit): PMID 17056544
- GAD1 (glutamate decarboxylase 1): PMID 19029285
- HLA-DRA (major histocompatibility complex, class II, DR alpha): PMID 11533238
- HSPA5 (heat shock protein family A (Hsp70) member 5): PMID 19417144
- IL2 (interleukin 2): PMID 17056544
- KLF4 (KLF transcription factor 4): PMID 15051827
- MMP28 (matrix metallopeptidase 28): PMID 20144149
- MMP9 (matrix metallopeptidase 9): PMID 22879913
- PCNA (proliferating cell nuclear antigen): PMID 9650586, 18691180
- PHB1 (prohibitin 1): PMID 21152868
- RARB (retinoic acid receptor beta): PMID 14731134
- RECQL4 (RecQ like helicase 4): PMID 15674334
- RELN (reelin): PMID 19029285
- RHOB (ras homolog family member B): PMID 13679859
- SNAI2 (snail family transcriptional repressor 2): PMID 18588516
- SP1 (Sp1 transcription factor): PMID 21636851
- SPP1 (secreted phosphoprotein 1): PMID 20609221, 22422937
- TFF1 (trefoil factor 1): PMID 19581286
- TJP1 (tight junction protein 1): PMID 20580679
- TP53 (tumor protein p53): PMID 15130752
- TXNIP (thioredoxin interacting protein): PMID 19351825

Targets reported both ways (3):
- CCND1 (cyclin D1): PMID 20049841, 20821348
- RECK (reversion inducing cysteine rich protein with kazal motifs): PMID 20442303, 16377629
- RUNX3 (RUNX family transcription factor 3): PMID 18850007, 18430739, 22274925

Targets, direction not stated (25):
- APOC3 (apolipoprotein C3): PMID 20516075
- HMGCS1 (3-hydroxy-3-methylglutaryl-CoA synthase 1): PMID 12626711
- ALOX15 (arachidonate 15-lipoxygenase): PMID 19198625
- TNFRSF10A (TNF receptor superfamily member 10a): PMID 18408217
- CDKN2A (cyclin dependent kinase inhibitor 2A): PMID 23455154
- TERT (telomerase reverse transcriptase): PMID 19587703
- SMAD7 (SMAD family member 7): PMID 24369345
- MICA (MHC class I polypeptide-related sequence A): PMID 17625602
- SFRP1 (secreted frizzled related protein 1): PMID 23770846
- POU5F1 (POU class 5 homeobox 1): PMID 22867868
- CXCL8 (C-X-C motif chemokine ligand 8): PMID 11564889
- DNMT1 (DNA methyltransferase 1): PMID 23242655
- AR (androgen receptor): PMID 11971970
- PSIP1 (PC4 and SRSF1 interacting protein 1): PMID 23386123
- NOS3 (nitric oxide synthase 3): PMID 22848708
- CYP3A4 (cytochrome P450 family 3 subfamily A member 4): PMID 21996064
- EPCAM (epithelial cell adhesion molecule): PMID 20940408
- BIRC5 (baculoviral IAP repeat containing 5): PMID 17124180
- NFKB1 (nuclear factor kappa B subunit 1): PMID 24448807
- DEFB1 (defensin beta 1): PMID 23185513
- MGMT (O-6-methylguanine-DNA methyltransferase): PMID 18555750
- MICB (MHC class I polypeptide-related sequence B): PMID 17625602
- RGS10 (regulator of G protein signaling 10): PMID 24475290
- STAT3 (signal transducer and activator of transcription 3): PMID 18611949
- SERPINB5 (serpin family B member 5): PMID 10709100
